MNXR202755: reaction in the MetaNetX namespace

Reaction: 2-Dehydro-D-glucose + L-tyrosine = (2S)-3-(4-hydroxyphenyl)-2-[(E)-{[(2R,3S,4R,5R)-2,3,4,5-tetrahydroxyoxan-2-yl]methylidene}amino]propanoate + H(+) + H2O
Mass and charge balanced.

The same reaction in each source database:
- Rhea 77851: (2S)-3-(4-hydroxyphenyl)-2-[(E)-{[(2R,3S,4R,5R)-2,3,4,5-tetrahydroxyoxan-2-yl]methylidene}amino]propanoate + H2O + H(+) = 2-dehydro-D-glucose + L-tyrosine
